TBL3
Organism: Homo sapiens
Identifier: Q12788
Protein name: Transducin beta-like protein 3

Regulation collected from pathway and interaction resources:
AURKB (Aurora kinase B) acts on TBL3 [HPRD, PhosphoPoint, SPIKE; PMID 16169070]
Binding partners, no direction known: APPBP2 [HPRD, IntAct, SPIKE; PMID 16189514, 25416956]; CACNB4 [HPRD, SPIKE; PMID 16169070]; DHX30 [HPRD, Lit-BM-17, SPIKE; PMID 17255935]; ITSN2 [HPRD, SPIKE; PMID 16169070]; NR2E3 [HPRD, SPIKE; PMID 17255935]; SFN [HPRD, SPIKE; PMID 16189514]; URM1 [HPRD, SPIKE; PMID 16169070, 17145710]; USP11 [HPRD, SPIKE; PMID 16169070]

Intercellular roles and location: intracellular